Putative ADP-ribosylation factor-like protein 5C (gene ARL5C, UniProt A6NH57, HMDBP08315, locus 17q12); also called ADP-ribosylation factor-like protein 12

Organism: Homo sapiens
General function: Involved in GTP binding
Specific function: Binds and exchanges GTP and GDP
Domains: Arf (PF00025)

Associated metabolites
Guanosine triphosphate

Gene Ontology
Component: cell part; intracellular
Function: nucleotide binding; gtp binding; guanyl ribonucleotide binding; guanyl nucleotide binding; binding; purine nucleotide binding
Process: small gtpase mediated signal transduction; biological regulation; regulation of biological process; intracellular signal transduction; regulation of cellular process; signal transduction

References
PMID 16625196